Organism: Burkholderia multivorans (strain ATCC 17616 / 249)

Member: Lipoprotein signal peptidase, gene lspA (Bmul_0782), UniProt A9AGN5, EC 3.4.23.36
  Release of signal peptides from bacterial membrane prolipoproteins. Hydrolyzes -Xaa-Yaa-Zaa-|-(S,diacylglyceryl)Cys-, in which Xaa is hydrophobic (preferably Leu), and Yaa (Ala or Ser) and Zaa (Gly or Ala) have small, neutral side chains.
  Location: Cell inner membrane; Multi-pass membrane protein
  Function: This protein specifically catalyzes the removal of signal peptides from prolipoproteins.
  Evidence for the pathway: by sequence model

Pathway: lipoprotein biosynthesis (signal peptide cleavage) (protein modification) in Burkholderia multivorans (strain ATCC 17616 / 249).
